# Ribonucleoside-diphosphate reductase small chain 1 (RNR2, YJL026W, UniProt P09938); also called Ribonucleotide reductase R2 subunit 1, Ribonucleotide reductase small subunit 1

Organism: Saccharomyces cerevisiae S288C
EC: 1.17.4.1
Location: Nucleus.
General function: Involved in oxidoreductase activity
Specific function: Provides the precursors necessary for DNA synthesis. Catalyzes the biosynthesis of deoxyribonucleotides from the corresponding ribonucleotides. RNR2 provides the diiron-tyrosyl radical center

## Pathways
Glutathione metabolism (PW002395); Pyrimidine metabolism (PW002469); Glutathione metabolism (ec00480); Purine metabolism (ec00230); Pyrimidine metabolism (ec00240)

## Metabolites
CDP; Guanosine diphosphate; Uridine 5'-diphosphate; dUDP; water; dGDP; dADP; ADP; dCDP

## Gene Ontology
Function: ion binding; cation binding; metal ion binding; transition metal ion binding; oxidoreductase activity; catalytic activity; oxidoreductase activity, acting on CH or CH2 groups; oxidoreductase activity, acting on CH or CH2 groups, disulfide as acceptor; ribonucleoside-diphosphate reductase activity; binding
Process: oxidation reduction; nucleoside diphosphate metabolic process; metabolic process; nitrogen compound metabolic process; cellular nitrogen compound metabolic process; nucleobase, nucleoside, nucleotide and nucleic acid metabolic process; deoxyribonucleoside diphosphate metabolic process; nucleobase, nucleoside and nucleotide metabolic process; nucleoside phosphate metabolic process; nucleotide metabolic process

## References
PMID 3313004, PMID 3316984, PMID 8641269, PMID 10535923, PMID 10716984, PMID 14562106, PMID 12732713, PMID 12872131, PMID 15665377, PMID 17330950, PMID 17287358, PMID 17563356, PMID 18851834, PMID 18407956, PMID 11526233, PMID 15196016